Organism: Paraburkholderia phytofirmans (strain DSM 17436 / LMG 22146 / PsJN) (Burkholderia phytofirmans)

Sub-pathway: menaquinol from 1,4-dihydroxy-2-naphthoate
Step 2 of 2: Ubiquinone/menaquinone biosynthesis C-methyltransferase UbiE, gene ubiE (Bphyt_0649), UniProt B2SX35, EC 2.1.1.163, 2.1.1.201
  a 2-demethylmenaquinol + S-adenosyl-L-methionine = a menaquinol + S-adenosyl-L-homocysteine + H(+) [RHEA:42640]
  a 2-methoxy-6-(all-trans-polyprenyl)benzene-1,4-diol + S-adenosyl-L-methionine = a 5-methoxy-2-methyl-3-(all-trans-polyprenyl)benzene-1,4-diol + S-adenosyl-L-homocysteine + H(+) [RHEA:28286]
  Function: Methyltransferase required for the conversion of demethylmenaquinol (DMKH2) to menaquinol (MKH2) and the conversion of 2-polyprenyl-6-methoxy-1,4-benzoquinol (DDMQH2) to 2-polyprenyl-3-methyl-6-methoxy-1,4-benzoquinol (DMQH2).
  Evidence for the pathway: by sequence model

Pathway: menaquinone biosynthesis (quinol/quinone metabolism) in Paraburkholderia phytofirmans (strain DSM 17436 / LMG 22146 / PsJN) (Burkholderia phytofirmans).
